Regulon: HutC regulon
Species: Phenylobacterium zucineum HLK1
Database: RegPrecise 3
Biological process: Histidine utilization
Effector: cis-Urocanic acid
Regulator family: GntR/Others
Regulator locus tag: PHZ_c1485, PHZ_c0463
Regulog: HutC - Caulobacterales
Regulator type: Transcription factor
Regulation mode: repressor
Size: 10 genes in 3 operons
Method: comparative genomics reconstruction; positions are relative to the first gene's start codon

Regulated operons:
Operon omp-Caul_2357-Caul_2357-hutC
  Site: CTTATGTATATACATGAC at -111 (score 4.7)
  omp (PHZ_c1482): TonB-dependent receptor
  Caul_2357 (PHZ_c1483): Optional hypothetical component of omp transporter (PepSY-associated TM helix)
  Caul_2357 (PHZ_c1484): Optional hypothetical component of omp transporter (PepSY-associated TM helix)
  hutC (PHZ_c1485): Histidine utilization repressor, GntR family
Operon hutF-hutC2
  Site: AATATGTATAGACATTAT at -41 (score 6.1)
  hutF (PHZ_c0464): Formiminoglutamic iminohydrolase (EC 3.5.3.13)
  hutC2 (PHZ_c0463): Histidine utilization repressor, GntR family
Operon hutI-hutH-hutG-hutU
  Site: ATAATGTCTATACATATT at -44 (score 6.1)
  hutI (PHZ_c0465): Imidazolonepropionase (EC 3.5.2.7)
  hutH (PHZ_c0466): Histidine ammonia-lyase (EC 4.3.1.3)
  hutG (PHZ_c0467): N-formylglutamate deformylase (EC 3.5.1.68)
  hutU (PHZ_c0468): Urocanate hydratase (EC 4.2.1.49)
